# L-tryptophan ammonia lyase
EC 4.3.1.31
Class: Lyases > Carbon-nitrogen lyases > Ammonia-lyases
Systematic name: L-tryptophan ammonia-lyase (3-indoleacrylate-forming)
Also called: WAL

[Reaction]
* L-tryptophan = 3-indoleacrylate + NH3

[Reactions in KEGG]
* L-Tryptophan <=> 3-Indoleacrylate + Ammonia (R11328)

[Substrates]
* L-tryptophan

[Products]
* 3-indoleacrylate; NH3

[Comment]
* The enzyme, characterized from the bacterium Rubrivivax benzoatilyticus JA2, requires no cofactors. It acts on L-phenylalanine and L-glutamate with about 60% of the activity with L-tryptophan, and on L-tyrosine, glycine, and L-alanine with about 30% of the activity.

[History]
* EC 4.3.1.31 created 2016

[References]
* Kumavath RN et al. Isolation and Characterization of L-Tryptophan Ammonia Lyase from Rubrivivax benzoatilyticus Strain JA2. Curr Protein Pept Sci 16:775-81 (2015) PMID:25961404
